Relations of Homo sapiens CHFR in Comparative Toxicogenomics Database, through Pathway Commons
This database curates links between chemicals and genes. Its gene-to-gene pairs are inferred by rule, often only because both genes are linked to the same chemical, so the cited papers may not show a direct effect.

CHFR has its state changed by AQP7 [PMID 11972053, 32406909]; AQP9 [PMID 11972053, 19341753, 32406909]; AS3MT [PMID 28537708, 32406909]; CTSL [PMID 23968587, 32406909]; GSTO1 [PMID 16930657, 32406909]; PNP [PMID 12928150, 19248796, 32406909]; SLCO1B1 [PMID 16479312, 32406909].
CHFR is affected by 2-methylcholine [PMID 21179406]; 5-aza-2'-deoxycytidine [PMID 16367923]; Aroclor 1254 [PMID 16934159]; Arsenic [PMID 25304211]; FR900359 [PMID 37730182]; N(alpha)-methyl-L-tryptophan [PMID 31054353]; Resveratrol [PMID 23557933]; aflatoxin B1 [PMID 30157460]; aristolochic acid A [PMID 33212167]; arsenite(3-) [PMID 32406909]; benzo[a]pyrene [PMID 27901495]; bisphenol A [PMID 28505145, 31601247, 32466334]; bortezomib [PMID 20977926]; cadmium atom [PMID 35301059]; cobalt dichloride [PMID 19376846]; copper(II) sulfate [PMID 19549813]; cyclosporin A [PMID 25562108]; methotrexate [PMID 24449571]; ozone [PMID 35430440]; polychlorobiphenyl [PMID 21334430]; temozolomide [PMID 31758290].
CHFR is in a complex with G3BP1.